TGM5 (Homo sapiens): relations recorded in Comparative Toxicogenomics Database
Pathway Commons computed the links between genes from records about chemicals. Many just mean that two genes share a chemical or a treatment in the cited papers.

TGM5 is affected by 2,3,7,8-tetrachlorodibenzodioxine [PMID 16985168, 23152189]; Acetylglucosamine [PMID 18047607]; Arsenic [PMID 32525701]; CGP 52608 [PMID 28238834]; Lactic Acid [PMID 30851411]; N(alpha)-methyl-L-tryptophan [PMID 31054353]; Resveratrol [PMID 16985168]; S-(1,2-dichlorovinyl)-L-cysteine [PMID 35811015]; aflatoxin B1 [PMID 21641981, 22100608]; all-trans-retinoic acid [PMID 15498508, 33167477]; aristolochic acid A [PMID 33212167]; benzo[a]pyrene [PMID 21632981, 21871943, 27901495, 32234424]; bisphenol A [PMID 31601247]; cisplatin [PMID 27594783]; clothianidin [PMID 29044138]; crocidolite asbestos [PMID 25351596]; fulvestrant [PMID 31601247]; lipopolysaccharide [PMID 35811015]; sodium arsenite [PMID 34032870, 37682722]; succimer [PMID 26378955]; tamibarotene [PMID 15498508]; temozolomide [PMID 31758290]; tris(2-butoxyethyl) phosphate [PMID 29024780]; urethane [PMID 28818685].
TGM5 is in a complex with RORA.